KPC
Type: complex
Organism: Homo sapiens
Identifier: SIGNOR-C523
Members: RNF123, UBAC1

Curated causal relations that act on it:
- UBE2D1 (Ubiquitin-conjugating enzyme E2 D1) up-regulates the activity of KPC (complex) by binding.
  Evidence (PMID 15531880; Mus musculus, NIH-3T3 cell): We now describe a previously unidentified E3 complex: KPC (Kip1 ubiquitination-promoting complex), consisting of KPC1 and KPC2. KPC1 contains a RING-finger domain, and KPC2 contains a ubiquitin-like domain and two ubiquitin-associated domains. KPC interacts with and ubiquitinates p27(Kip1) and is localized to the cytoplasm. Overexpression of KPC promoted the degradation of p27(Kip1), whereas a dominant-negative mutant of KPC1 delayed p27(Kip1) degradation. Polyubiquitination activity of KPC was apparent with only Ubc4 or UbcH5A.
- UBE2D2 (Ubiquitin-conjugating enzyme E2 D2) up-regulates the activity of KPC (complex) by binding.
  Evidence (PMID 15531880; Mus musculus, NIH-3T3 cell): We now describe a previously unidentified E3 complex: KPC (Kip1 ubiquitination-promoting complex), consisting of KPC1 and KPC2. KPC1 contains a RING-finger domain, and KPC2 contains a ubiquitin-like domain and two ubiquitin-associated domains. KPC interacts with and ubiquitinates p27(Kip1) and is localized to the cytoplasm. Overexpression of KPC promoted the degradation of p27(Kip1), whereas a dominant-negative mutant of KPC1 delayed p27(Kip1) degradation. Polyubiquitination activity of KPC was apparent with only Ubc4 or UbcH5A.
- RNF123 (E3 ubiquitin-protein ligase RNF123) is a component of KPC (complex).
  Evidence (PMID 15531880; Mus musculus, NIH-3T3 cell): We now describe a previously unidentified E3 complex: KPC (Kip1 ubiquitination-promoting complex), consisting of KPC1 and KPC2. KPC1 contains a RING-finger domain, and KPC2 contains a ubiquitin-like domain and two ubiquitin-associated domains. KPC interacts with and ubiquitinates p27(Kip1) and is localized to the cytoplasm. Overexpression of KPC promoted the degradation of p27(Kip1), whereas a dominant-negative mutant of KPC1 delayed p27(Kip1) degradation.
- UBAC1 (Ubiquitin-associated domain-containing protein 1) is a component of KPC (complex).
  Evidence (PMID 15531880; Mus musculus, NIH-3T3 cell): We now describe a previously unidentified E3 complex: KPC (Kip1 ubiquitination-promoting complex), consisting of KPC1 and KPC2. KPC1 contains a RING-finger domain, and KPC2 contains a ubiquitin-like domain and two ubiquitin-associated domains. KPC interacts with and ubiquitinates p27(Kip1) and is localized to the cytoplasm. Overexpression of KPC promoted the degradation of p27(Kip1), whereas a dominant-negative mutant of KPC1 delayed p27(Kip1) degradation.